Organism: Neisseria gonorrhoeae (strain ATCC 700825 / FA 1090)

Sub-pathway: D-ribose 5-phosphate from D-ribulose 5-phosphate (non-oxidative stage)
Step 1 of 1: Ribose-5-phosphate isomerase A, gene rpiA (NGO_0970), UniProt Q5F831, EC 5.3.1.6
  aldehydo-D-ribose 5-phosphate = D-ribulose 5-phosphate [RHEA:14657]
  Function: Catalyzes the reversible conversion of ribose-5-phosphate to ribulose 5-phosphate.
  Evidence for the pathway: by sequence model

Sub-pathway: D-glyceraldehyde 3-phosphate and beta-D-fructose 6-phosphate from D-ribose 5-phosphate and D-xylulose 5-phosphate (non-oxidative stage)
Step 2 of 3: Transaldolase, gene tal (NGO_1610), UniProt Q5F6E9, EC 2.2.1.2
  D-sedoheptulose 7-phosphate + D-glyceraldehyde 3-phosphate = D-erythrose 4-phosphate + beta-D-fructose 6-phosphate [RHEA:17053]
  Location: Cytoplasm
  Evidence for the pathway: by sequence model

Pathway: pentose phosphate pathway (carbohydrate degradation) in Neisseria gonorrhoeae (strain ATCC 700825 / FA 1090).
